hipk2 (ZFIN:ZDB-GENE-031125-4)
GO-CAM causal activity model. Organism: Danio rerio.

Annotated activities:
- hipk2 acts causally upstream of or within regulation of melanocyte differentiation [mutant phenotype: PMID 21199918]
- hipk2 acts causally upstream of or within convergent extension [mutant phenotype: PMID 25159144]